SIL1 (SIL1 homolog, endoplasmic reticulum chaperone (S. cerevisiae))
Signalling relations curated in SPIKE. Organism: Homo sapiens.

Interacts with: SERINC3 (IP) [PMID 17353931]; PDXDC1 (IP) [PMID 17353931]; IKBKE (IP) [PMID 17353931]; ATXN10 (IP) [PMID 17353931]; CTNNB1 (IP) [PMID 17353931]; FTSJ1 (IP) [PMID 17353931]; TSC22D1 (IP) [PMID 17353931]; FHL2 (Y2H) [PMID 18255255]; TIMM50 (IP) [PMID 17353931]; PFAS (IP) [PMID 17353931]; MMS19 (IP) [PMID 17353931]; EPPK1 (IP) [PMID 17353931]; COPG1 (IP) [PMID 17353931]; SMAD9 (Y2H) [PMID 15231748]; NUP93 (IP) [PMID 17353931]; RIPK2 (IP) [PMID 17353931]; UPF2 (Y2H) [PMID 15231747]; SIRT2 (IP) [PMID 17353931]; JUP (IP) [PMID 17353931]; DDX20 (IP) [PMID 17353931]; EWSR1 (IP) [PMID 17353931]; RAPGEF2 (IP) [PMID 17353931]; EPB41 (IP) [PMID 17353931]; DYNC1H1 (IP) [PMID 17353931]; SLC3A2 (IP) [PMID 17353931]
Interacts with: USP15 (IP) [PMID 17353931]; NUP205 (IP) [PMID 17353931]; TBC1D9 (IP) [PMID 17353931]; TRAF6 (IP) [PMID 17353931]